INF2 (Homo sapiens): relations recorded in PhosphoSitePlus

INF2 has its phosphorylation controlled by CHEK1 [PMID 21851590].